Pathway figure: Conceptual overview of the cell–cell communication mechanism and the causal inference framework
Paper: Causal modeling reveals cell–cell communication dynamics in the tumor microenvironment during anti-PD-1 therapy in breast cancer patients. Aodong Qiu, et al. Brief Bioinform. 2026 Mar;27(2). PMC13092271, F1
Text mining of the figure suggests these Homo sapiens genes: CD274, PDCD1, RPL17, GEM, GMNN

Caption: Conceptual overview of the cell–cell communication mechanism and the causal inference framework. a, Before anti-PD-1 treatment. The PD-1/PD-L1 interaction between T cells and tumor cells suppresses T cell signaling (Pathway A), resulting in minimal expression of gene expression module X (GEM X) and limited ligand secretion. Non-T cells remain in a basal state with inactive pathway B and minimal GEM Y expression. b, After anti-PD-1 treatment. The therapeutic antibody blocks PD-1/PD-L1 interaction, releasing T cells from suppression. Activated pathway A drives GEM X expression and ligand (L) secretion. Ligands bind to receptors (R) on non-T cells, activating pathway B and inducing GEM Y expression. This illustrates the biological mechanism underlying treatment-induced cell–cell communication
